Organism: Thermotogales
Source: RegPrecise 3
Regulator type: Transcription factor
Regulation mode: repressor
Genomes: Thermotoga sp. RQ2 (9 genes); Thermotoga maritima MSB8 (9 genes); Petrotoga mobilis SJ95 (11 genes); Thermotoga lettingae TMO (1 genes); Thermotoga naphthophila RKU-10 (5 genes)
Most common sites: TACGCAAACGTTTGCTTA, TAAGCAAACGTTTGCGTA, AACGCAAACGATTGCTTA, ATCGCAAACGAATGCGTT, AACGGAAACGTTTGAGTT, AACTCAAACGTTTCCGTT

Regulated gene orthologs, most conserved first:
- gloR (Predicted fucose-glucose oligosaccharide utilization regulator, LacI family): 4 of 5 genomes (TRQ2_0632, TM0299, Pmob_1599, Tnap_0935)
- fucI (Putative L-fucose isomerase): 4 of 5 genomes (TRQ2_0624, TM0307, Pmob_1608, Tlet_0019)
- gloE (Putative fucose-glucose oligosaccharide ABC transport system, sugar-binding protein): 2 of 5 genomes (TRQ2_0631, TM0300)
- gloF (Putative fucose-glucose oligosaccharide ABC transport system, permease protein 1): 2 of 5 genomes (TRQ2_0630, TM0301)
- gloG (Putative fucose-glucose oligosaccharide ABC transport system, permease protein 2): 2 of 5 genomes (TRQ2_0629, TM0302)
- gloK (Putative fucose-glucose oligosaccharide ABC transport system, ATP-binding protein 1): 2 of 5 genomes (TRQ2_0628, TM0303)
- gloL (Putative fucose-glucose oligosaccharide ABC transport system, ATP-binding protein 2): 2 of 5 genomes (TRQ2_0627, TM0304)
- cel74 (extracellular endo-1,4-glucanase): 2 of 5 genomes (TRQ2_0626, TM0305)
- fucA (Alpha-L-fucosidase (EC 3.2.1.51)): 2 of 5 genomes (TRQ2_0625, TM0306)
- mtlD (Thermostable mannitol dehydrogenase): 1 of 5 genomes (Tnap_0936)

Regulog: GloR - Thermotogales
Biological process: Fucose-glucose oligosaccharide utilization
Regulator family: LacI
